MNXR143343: Leukotriene-B4 20-Monooxygenase

Reaction: H(+) + O2 + NADPH + 10,11-dihydro-20-dihydroxy-LTB4 = NADP(+) + 10,11-dihydro-20-trihydroxy-leukotriene B4 + H2O
Mass and charge balanced.

The same reaction in each source database:
- BiGG RE3435C (Leukotriene-B4 20-Monooxygenase): H2O H2O + Nicotinamide adenine dinucleotide phosphate + 10,11-dihydro-20-trihydroxy-leukotriene B4 = H+ + Nicotinamide adenine dinucleotide phosphate - reduced + O2 O2 + 10,11-dihydro-20-dihydroxy-LTB4
- BiGG RE3435R (RE3435): H2O H2O + Nicotinamide adenine dinucleotide phosphate + 10,11-dihydro-20-trihydroxy-leukotriene B4 = H+ + Nicotinamide adenine dinucleotide phosphate - reduced + O2 O2 + 10,11-dihydro-20-dihydroxy-LTB4
- VMH RE3435C: O2 + h + Nicotinamide adenine dinucleotide phosphate - reduced + 10,11-dihydro-20-dihydroxy-LTB4 => Water + Nicotinamide adenine dinucleotide phosphate + 10,11-dihydro-20-trihydroxy-leukotriene B4
- VMH RE3435R: O2 + h + Nicotinamide adenine dinucleotide phosphate - reduced + 10,11-dihydro-20-dihydroxy-LTB4 => Water + Nicotinamide adenine dinucleotide phosphate + 10,11-dihydro-20-trihydroxy-leukotriene B4
